Organism: Mus musculus
Source: miRTarBase
Content: experimentally tested microRNA to target interactions; genes are those of the organism named

Weak evidence from HITS-CLIP聽, PMID 24038734 (1):
Thbs1

microRNA: hsa-miR-510-5p
